Regulated entity: CTPS2
Type: protein
Organism: Homo sapiens
Identifier: Q9NRF8
Protein name: CTP synthase 2

Curated causal relations that act on it:
1. CSNK1A1 (Casein kinase I isoform alpha) down-regulates CTPS2 by phosphorylation at Ser568 (LSSSDRYsDASDDSF).
  Evidence (PMID 20739275; Homo sapiens): Hctps2 ser(568) was phosphorylated by casein kinase 1 both in vitro and in vivo. Mutation of ser(568) (s568a) significantly increased hctps2 activity, demonstrating that ser(568) is a major inhibitory phosphorylation site.